hsa-miR-345-3p
Mus musculus, miRTarBase

Content: experimentally tested microRNA to target interactions; genes are those of the organism named

Weak evidence from HITS-CLIP聽, PMID 24038734 (3):
- Wars1 (tryptophanyl-tRNA synthetase1)
- Cd59a (CD59a antigen)
- Txlna (taxilin alpha)
